# 2-oxoglutarate(2-)
Type: small molecule
Organism: Homo sapiens
Identifier: CHEBI:16810

Curated causal relations that act on it:
1. D2HGDH (D-2-hydroxyglutarate dehydrogenase, mitochondrial) up-regulates the quantity of 2-oxoglutarate(2-) (small molecule) (indirect).
  Evidence (PMID 26178471): Here we show that wild-type D2HGDH elevates α-KG levels
2. GLUD1 (Glutamate dehydrogenase 1, mitochondrial) up-regulates the quantity of 2-oxoglutarate(2-) (small molecule) by chemical modification.
  Evidence (PMID 11254391; Bos taurus): Glutamate dehydrogenase is found in all organisms and catalyses the oxidative deamination of l-glutamate to 2-oxoglutarate.
3. GLUD2 (Glutamate dehydrogenase 2, mitochondrial) up-regulates the quantity of 2-oxoglutarate(2-) (small molecule) by chemical modification.
  Evidence (PMID 11254391; Bos taurus): Glutamate dehydrogenase is found in all organisms and catalyses the oxidative deamination of l-glutamate to 2-oxoglutarate.
4. GOT1 (Aspartate aminotransferase, cytoplasmic) up-regulates the quantity of 2-oxoglutarate(2-) (small molecule) by chemical modification.
  Evidence (PMID 26003525; Homo sapiens): Glutamate oxaloacetate transaminase (GOT) catalyzes the reversible reaction of l-aspartate and α-ketoglutarate into oxaloacetate and L-glutamate and plays a key role in carbon and nitrogen metabolism in all organisms. In human tissues, GOTs are pyridoxal 5'-phosphate-dependent (PLP) enzymes which exist in cytoplasm and mitochondrial forms, GOT1 and GOT2, respectively. GOT1 expression correlates with the growth of several tumors because cancer cells can utilize the amino acid glutamine to fuel anabolic processes, and therefore, GOT1 represents a new therapeutic target in cancer.
5. GOT2 (Aspartate aminotransferase, mitochondrial) up-regulates the quantity of 2-oxoglutarate(2-) (small molecule) by chemical modification.
  Evidence (PMID 31422819; Homo sapiens): Both isoforms [GOT! AND GOT2] catalyze the reversible interconversion of oxaloacetate and glutamate into aspartate and α-ketoglutarate.
  Evidence (PMID 31422819; Homo sapiens): This is a pyridoxal 5′-phosphate (PLP)-dependent enzyme that exists as cytosolic (GOT1) and intramitochondrial (GOT2) isoforms. Both isoforms catalyze the reversible interconversion of oxaloacetate and glutamate into aspartate and α-ketoglutarate. These enzymes are part of the malate-aspartate shuttle (MAS), a key player in intracellular NAD(H) redox homeostasis (Figure 1).
6. GPT2 (Alanine aminotransferase 2) up-regulates the quantity of 2-oxoglutarate(2-) (small molecule) by chemical modification.
  Evidence (PMID 11863375; Homo sapiens): Alanine aminotransferase (ALT) catalyzes the reversible transamination between alanine and 2-oxoglutarate to form pyruvate and glutamate, and thereby has a key role in the intermediary metabolism of glucose and amino acids. Two ALT isoenzymes are known to exist, but only one ALT gene has been cloned, GPT. In this study, we cloned a homolog of GPT and named it GPT2, and the corresponding protein ALT2
7. IDH (complex: IDH3B, IDH3A, IDH3G) up-regulates the quantity of 2-oxoglutarate(2-) (small molecule) by chemical modification.
  Evidence (PMID 28139779; Homo sapiens): Human NAD-dependent isocitrate dehydrogenase existing as the α2βγ heterotetramer, catalyzes the decarboxylation of isocitrate into α-ketoglutarate in the Krebs cycle, and is allosterically regulated by citrate, ADP and ATP.
8. IDH1 (Isocitrate dehydrogenase [NADP] cytoplasmic) up-regulates the quantity of 2-oxoglutarate(2-) (small molecule) by chemical modification.
  Evidence (PMID 26178471; Homo sapiens): Isocitrate dehydrogenases (IDH) convert isocitrate to alpha-ketoglutarate (α-KG)
  Evidence (PMID 29090344; Homo sapiens): Two of the most commonly mutated genes in AML encode for two isoforms of isocitrate dehydrogenase (IDH), IDH1 and IDH2. IDH1 and IDH2 are two isoforms of isocitrate dehydrogenase that perform crucial roles in cellular metabolism. Somatic mutations in either of these two genes impart a neomorphic enzymatic activity upon the encoded enzymes resulting in the ability to convert α-ketoglutarate (αKG) into the oncometabolite R2-hydroxyglutarate (R2-HG), which can competitively inhibit multiple αKG-dependent dioxygenases.
9. IDH2 (Isocitrate dehydrogenase [NADP], mitochondrial) up-regulates the quantity of 2-oxoglutarate(2-) (small molecule) by chemical modification.
  Evidence (PMID 26178471; Homo sapiens): Isocitrate dehydrogenases (IDH) convert isocitrate to alpha-ketoglutarate (α-KG)
  Evidence (PMID 29090344; Homo sapiens): Two of the most commonly mutated genes in AML encode for two isoforms of isocitrate dehydrogenase (IDH), IDH1 and IDH2. IDH1 and IDH2 are two isoforms of isocitrate dehydrogenase that perform crucial roles in cellular metabolism. Somatic mutations in either of these two genes impart a neomorphic enzymatic activity upon the encoded enzymes resulting in the ability to convert α-ketoglutarate (αKG) into the oncometabolite R2-hydroxyglutarate (R2-HG), which can competitively inhibit multiple αKG-dependent dioxygenases.
10. D-threo-isocitrate(3-) (small molecule) up-regulates the quantity of 2-oxoglutarate(2-) (small molecule) as its precursor.
  Evidence (PMID 28139779; Homo sapiens): Human NAD-dependent isocitrate dehydrogenase existing as the α2βγ heterotetramer, catalyzes the decarboxylation of isocitrate into α-ketoglutarate in the Krebs cycle, and is allosterically regulated by citrate, ADP and ATP.
11. L-glutamate(1-) (small molecule) up-regulates the quantity of 2-oxoglutarate(2-) (small molecule) as its precursor.
  Evidence (PMID 11863375; Homo sapiens): Alanine aminotransferase (ALT) catalyzes the reversible transamination between alanine and 2-oxoglutarate to form pyruvate and glutamate, and thereby has a key role in the intermediary metabolism of glucose and amino acids. Two ALT isoenzymes are known to exist, but only one ALT gene has been cloned, GPT. In this study, we cloned a homolog of GPT and named it GPT2, and the corresponding protein ALT2
  Evidence (PMID 11254391; Bos taurus): Glutamate dehydrogenase is found in all organisms and catalyses the oxidative deamination of l-glutamate to 2-oxoglutarate.
12. oxaloacetate(2-) (small molecule) up-regulates the quantity of 2-oxoglutarate(2-) (small molecule) as its precursor.
  Evidence (PMID 26003525; Homo sapiens): Glutamate oxaloacetate transaminase (GOT) catalyzes the reversible reaction of l-aspartate and α-ketoglutarate into oxaloacetate and L-glutamate and plays a key role in carbon and nitrogen metabolism in all organisms. In human tissues, GOTs are pyridoxal 5'-phosphate-dependent (PLP) enzymes which exist in cytoplasm and mitochondrial forms, GOT1 and GOT2, respectively. GOT1 expression correlates with the growth of several tumors because cancer cells can utilize the amino acid glutamine to fuel anabolic processes, and therefore, GOT1 represents a new therapeutic target in cancer.
  Evidence (PMID 31422819; Homo sapiens): This is a pyridoxal 5′-phosphate (PLP)-dependent enzyme that exists as cytosolic (GOT1) and intramitochondrial (GOT2) isoforms. Both isoforms catalyze the reversible interconversion of oxaloacetate and glutamate into aspartate and α-ketoglutarate. These enzymes are part of the malate-aspartate shuttle (MAS), a key player in intracellular NAD(H) redox homeostasis (Figure 1).
13. BBOX1 (Gamma-butyrobetaine dioxygenase) down-regulates the quantity of 2-oxoglutarate(2-) (small molecule) by chemical modification.
  Evidence (PMID 11802770; Homo sapiens): In the last step, butyrobetaine is hydroxylated on the 3-position by γ-butyrobetaine dioxygenase (BBD; EC 1.14.11.1) to yield carnitine.
14. GOT1 (Aspartate aminotransferase, cytoplasmic) down-regulates the quantity of 2-oxoglutarate(2-) (small molecule) by chemical modification.
  Evidence (PMID 26003525; Homo sapiens): Glutamate oxaloacetate transaminase (GOT) catalyzes the reversible reaction of l-aspartate and α-ketoglutarate into oxaloacetate and L-glutamate and plays a key role in carbon and nitrogen metabolism in all organisms. In human tissues, GOTs are pyridoxal 5'-phosphate-dependent (PLP) enzymes which exist in cytoplasm and mitochondrial forms, GOT1 and GOT2, respectively. GOT1 expression correlates with the growth of several tumors because cancer cells can utilize the amino acid glutamine to fuel anabolic processes, and therefore, GOT1 represents a new therapeutic target in cancer.
15. GOT2 (Aspartate aminotransferase, mitochondrial) down-regulates the quantity of 2-oxoglutarate(2-) (small molecule) by chemical modification.
  Evidence (PMID 31422819; Homo sapiens): This is a pyridoxal 5′-phosphate (PLP)-dependent enzyme that exists as cytosolic (GOT1) and intramitochondrial (GOT2) isoforms. Both isoforms catalyze the reversible interconversion of oxaloacetate and glutamate into aspartate and α-ketoglutarate. These enzymes are part of the malate-aspartate shuttle (MAS), a key player in intracellular NAD(H) redox homeostasis (Figure 1).
16. OGDC (complex: DLD, DLST, OGDH, OGDHL) down-regulates the quantity of 2-oxoglutarate(2-) (small molecule) by chemical modification.
  Evidence (PMID 15953811; Homo sapiens): The α-ketoglutarate–dehydrogenase complex is a complex including multiple copies of three proteins: E1k (α-ketoglutarate dehydrogenase), E2k (dihydrolipoyl succinyltransferase), and E3 (dihydrolipoamide dehydrogenase) (Fig. 2). The consecutive action of the three catalytic components of KGDHC results in oxidative decarboxylation of 2-oxoglutarate, preserving the energy in the form of succinylCoA and NADH.
17. TMLHE (Trimethyllysine dioxygenase, mitochondrial) down-regulates the quantity of 2-oxoglutarate(2-) (small molecule) by chemical modification.
  Evidence (PMID 11431483; Homo sapiens): Epsilon-N-Trimethyllysine hydroxylase (EC ) is the first enzyme in the biosynthetic pathway of l-carnitine and catalyzes the formation of beta-hydroxy-N-epsilon-trimethyllysine from epsilon-N-trimethyllysine, a reaction dependent on alpha-ketoglutarate, Fe(2+), and oxygen.